Organism: Anoxybacillus flavithermus (strain DSM 21510 / WK1)

Sub-pathway: L-glutamate from L-proline
Step 2 of 2: 1-pyrroline-5-carboxylate dehydrogenase, gene rocA (Aflv_0249), UniProt B7GFV3, EC 1.2.1.88
  L-glutamate 5-semialdehyde + NAD(+) + H2O = L-glutamate + NADH + 2 H(+) [RHEA:30235]
  Function: Oxidizes L-glutamate 5-semialdehyde (the open-chain tautomer of 1-pyrroline-5-carboxylate/P5C) to L-glutamate in the second step of proline degradation.
  Evidence for the pathway: by sequence model

Pathway: L-proline degradation into L-glutamate (amino-acid degradation) in Anoxybacillus flavithermus (strain DSM 21510 / WK1).
